The Proteobacterial/Verrucomicrobial Porin (PVP) Family (TC 1.B.71)

Transporter Classification Database family. Class 1: Channels/Pores; subclass 1.B: β-Barrel Porins. Superfamily: Outer Membrane Pore-forming Protein I (OMPP-I) Superfamily.

The PVP family includes proteins that are clearly homologous to porins of other families such as 1.B.70 and 1.B.4. No member of this family is currently characterized.